8-methylthiooctyldesulfoglucosinolate (cpd26643) in ModelSEED biochemistry

formula C16H31NO6S2, charge 0, mass 397.0; SMILES CSCCCCCCCC/C(=N/O)S[C@@H]1O[C@H](CO)[C@@H](O)[C@H](O)[C@H]1O; InChIKey JXHZTRXZIXRIDX-URUUWQEUSA-N

Synonyms: 8-(methylsulfanyl)octyl-desulfoglucosinolate; 8-(methylthio)octyl-desulfoglucosinolate

MetaCyc CPDQT-419

Formed in:
- 9-methylthiononylhydroximate + UDP-GLUCOSE => UDP + 8-methylthiooctyldesulfoglucosinolate (rxn27054, EC 2.4.1.195)
- UDP-glucose + 9-methylthiononylhydroximate => UDP + 8-methylthiooctyldesulfoglucosinolate (rxn37543, EC 2.4.1.195)
Consumed in:
- 3-phosphoadenylylsulfate + 8-methylthiooctyldesulfoglucosinolate <=> Adenosine 3-5-bisphosphate + H+ + 8-Methylthiooctyl glucosinolate (rxn27059, EC 2.8.2.-)